MNXR181412: alcohol dehydrogenase [NAD(P)+]

Reaction: NADH (MNXM10) + decanal (MNXM7260) = (1S,2S,4R)-endo-fenchol (MNXM1371317) + NAD(+) (MNXM8)
Not balanced or not checked.
Compounds:
- NADH (MNXM10; chebi:57945), C21H27N7O14P2, charge -2, SMILES NC(=O)C1=CN([C@@H]2O[C@H](COP(=O)([O-])OP(=O)([O-])OC[C@H]3O[C@@H](N4C=NC5=C4N=CN=C5N)[C@H](O)[C@@H]3O)[C@@H](O)[C@H]2O)C=CC1
- decanal (MNXM7260; chebi:31457), C10H20O, charge 0, SMILES CCCCCCCCCC=O
- (1S,2S,4R)-endo-fenchol (MNXM1371317; chebi:15405), C10H18O, charge 0, SMILES CC1(C)[C@@H]2CC[C@@](C)(C2)[C@@H]1O
- NAD(+) (MNXM8; chebi:57540), C21H26N7O14P2, charge -1, SMILES NC(=O)C1=CC=C[N+]([C@@H]2O[C@H](COP(=O)([O-])OP(=O)([O-])OC[C@H]3O[C@@H](N4C=NC5=C4N=CN=C5N)[C@H](O)[C@@H]3O)[C@@H](O)[C@H]2O)=C1
EC numbers: 1.1.1.71 (alcohol dehydrogenase [NAD(P)(+)])

The same reaction in each source database:
- ModelSEED rxn36079 (alcohol dehydrogenase [NAD(P)+]; ALCOHOL-DEHYDROGENASE-NADP+-RXN.c.metaexp.CPD-685_CPD-8490_NAD_NADH; alcohol dehydrogenase [NAD(P)]; alcohol:NAD(P)+ oxidoreductase; aldehyde reductase (NADPH/NADH); retinal reductase): NAD + 3 H+ + Fenchyl alcohol = NADH + Decanal
